Pathway figure: The alternative routes of pyruvate metabolism in Carassius
Paper: Extreme anoxia tolerance in crucian carp and goldfish through neofunctionalization of duplicated genes creating a new ethanol-producing pyruvate decarboxylase pathway. Cathrine E. Fagernes, et al. Sci Rep. 2017;7:7884. PMC5554223, Figure 5

Caption: Model for the alternative routes of pyruvate metabolism in Carassius. Model for pyruvate handling in Carassius non-ethanol producing tissues (left), contrasted with pyruvate handling in ethanol producing tissues (right). Combined areas of similarly colored circles correspond to mRNA levels in brain (left) and red skeletal muscle (right) from crucian carp. In case of dimers, total transcript levels were halved, and represented as dimers in the figure, together representing the total transcript level of the corresponding gene. Bubble size is scaled according to mRNA transcript level. In non-ethanol producing tissues, pyruvate from glycolysis is either converted to acetyl-CoA and CO2 (with oxygen) by the pyruvate dehydrogenase complex (PDHc) or to lactate by lactate dehydrogenase (LDH; without oxygen), as evident from the lack of expressed PDC components. In ethanol producing tissues, pyruvate from glycolysis is either processed to acetyl-CoA and CO2 by PDHc for further metabolism in the TCA cycle when oxygen is present, or converted into ethanol through the PDC-ADH pathway during anoxia.
